MNXR151237: (+)-trans-carveol: NAD+ oxidoreductase

Reaction: NADH + (R)-carvone + H(+) = (1R,5S)-carveol + NAD(+)
Mass and charge balanced.
EC numbers: 1.1.1.275 ((+)-trans-carveol dehydrogenase)

The same reaction in each source database:
- ModelSEED rxn04134 ((+)-trans-carveol: NAD+ oxidoreductase; (+)-trans-carveol dehydrogenase; (+)-trans-carveol:NAD+ oxidoreductase; R06117; carveol dehydrogenase): NAD + (+)-trans-Carveol = NADH + H+ + Carvol
